d-xylose degradation (BRENDA pathway; reactions matched in BKMS-react)

1. D-xylose + NADP+ = D-xylono-1,5-lactone + NADPH + H+
   enzyme: D-xylose 1-dehydrogenase (NADP+, D-xylono-1,5-lactone-forming) (EC 1.1.1.179) [Homo sapiens DHDH; Mus musculus Dhdh]; aldose 1-dehydrogenase [NAD(P)+] (EC 1.1.1.359); L-arabinose 1-dehydrogenase [NAD(P)+] (EC 1.1.1.376); D-arabinose 1-dehydrogenase (NADP+) (EC 1.1.1.427); glucose 1-dehydrogenase [NAD(P)+] (EC 1.1.1.47) [Homo sapiens H6PD; Mus musculus H6pd; Escherichia coli K-12 ygfF; Bacillus subtilis subsp. subtilis str. 168 ycdF, gdh]
   note: natural substrates
   ids: KEGG R01430; MetaCyc D-XYLOSE-1-DEHYDROGENASE-NADP+-RXN,RXN-14641; SABIO-RK 1615; BRENDA BR29238
2. D-xylose + NADP+ = D-xylono-1,4-lactone + NADPH + H+
   enzyme: D-xylose 1-dehydrogenase (NADP+, D-xylono-1,4-lactone-forming) (EC 1.1.1.424)
   note: natural substrates
   ids: MetaCyc RXN-21503; BRENDA BR53097
3. alpha-D-xylopyranose = alpha-D-xylufuranose
   enzyme: xylose isomerase (EC 5.3.1.5) [Escherichia coli K-12 xylA; Arabidopsis thaliana XYLA; Bacillus subtilis subsp. subtilis str. 168 xylA]
   note: natural substrates
   ids: BRENDA BR236
4. D-xylono-1,5-lactone + H2O = D-xylonate
   enzyme: xylono-1,5-lactonase (EC 3.1.1.110)
   note: natural substrates
   ids: KEGG R02427; MetaCyc RXN-12246; BRENDA BR52929
5. D-xylono-1,4-lactone + H2O = D-xylonate
   enzyme: L-arabinonolactonase (EC 3.1.1.15); xylono-1,4-lactonase (EC 3.1.1.68)
   note: natural substrates
   ids: KEGG R02428; MetaCyc RXN-19753; BRENDA BR47929
6. D-xylonate = 2-dehydro-3-deoxy-D-arabinonate + H2O
   enzyme: xylonate dehydratase (EC 4.2.1.82) [Escherichia coli K-12 yagF, yjhG]
   note: natural substrates
   ids: KEGG R02429; MetaCyc XYLONATE-DEHYDRATASE-RXN; SABIO-RK 2364; BRENDA BR48370
7. 2-dehydro-3-deoxy-D-arabinonate = 2,5-dioxopentanoate + H2O
   enzyme: 2-dehydro-3-deoxy-D-arabinonate dehydratase (EC 4.2.1.141)
   note: natural substrates
   ids: KEGG R09186; MetaCyc RXN-8777; BRENDA BR50477
Gene names in square brackets are Swiss-Prot proteins with that EC number.